Organism: Escherichia coli (strain SE11)

Sub-pathway: D-glyceraldehyde 3-phosphate and glycerone phosphate from D-tagatose 6-phosphate
Step 2 of 2: D-tagatose-1,6-bisphosphate aldolase subunit GatZ, gene gatZ (ECSE_2364), UniProt B6HYT6
  Function: Component of the tagatose-1,6-bisphosphate aldolase GatYZ that is required for full activity and stability of the Y subunit. Could have a chaperone-like function for the proper and stable folding of GatY. When expressed alone, GatZ does not show any aldolase activity. Is involved in the catabolism of galactitol.
  Evidence for the pathway: by sequence model
Step 2 of 2: D-tagatose-1,6-bisphosphate aldolase subunit KbaY, gene kbaY (ECSE_3423), UniProt B6I1L2, EC 4.1.2.40
  D-tagatofuranose 1,6-bisphosphate = D-glyceraldehyde 3-phosphate + dihydroxyacetone phosphate [RHEA:22948]
  Cofactors: Zn(2+)
  Function: Catalytic subunit of the tagatose-1,6-bisphosphate aldolase KbaYZ, which catalyzes the reversible aldol condensation of dihydroxyacetone phosphate (DHAP or glycerone-phosphate) with glyceraldehyde 3-phosphate (G3P) to produce tagatose 1,6-bisphosphate (TBP). Requires KbaZ subunit for full activity and stability.
  Evidence for the pathway: by sequence model
Step 2 of 2: D-tagatose-1,6-bisphosphate aldolase subunit KbaZ, gene kbaZ (ECSE_3416), UniProt B6I1K5
  Function: Component of the tagatose-1,6-bisphosphate aldolase KbaYZ that is required for full activity and stability of the Y subunit. Could have a chaperone-like function for the proper and stable folding of KbaY. When expressed alone, KbaZ does not show any aldolase activity.
  Evidence for the pathway: by sequence model

Pathway: D-tagatose 6-phosphate degradation (carbohydrate metabolism) in Escherichia coli (strain SE11).
